Disease: 4p deletion syndrome
KEGG disease H01773
Also called: Wolf-Hirschhorn syndrome
Category: Chromosomal abnormality

4p deletion syndrome, also known as Wolf-Hirschhorn syndrome (WHS), is a congenital disorder associated with various deformities. WHS is caused by deletion of the WHS critical resion (WHSCR) of chromosome 4p16.3. Because WHS is a contiguous gene deletion syndrome, loss of one copy of a single gene or the synergistic effects of loss of two or more genes could give rise to the features of WHS. The "Greek warrior helmet appearance" is the most characteristic feature and refers to the facial view with prominent glabella, high arched eyebrow, broad nasal bridge and hypertelorism. Developmental delay and intellectual disability of variable degree is present in all. Seizures occur in 90% to 100% of children. Other findings include skeletal anomalies, congenital heart defects, hearing loss, urinary tract malformations, and structural brain abnormalities. Incidence is estimated to be about 1:50.000 births with a 2:1 female: male ratio.

Genes:
CPLX1 (complexin 1)
CTBP1 (C-terminal binding protein 1)
FGFRL1 (fibroblast growth factor receptor like 1)
LETM1 (leucine zipper and EF-hand containing transmembrane protein 1)
NSD2 (nuclear receptor binding SET domain protein 2)

Classification:
Human diseases in ICD-11 classification > 20 Developmental anomalies > Chromosomal anomalies, excluding gene mutations > LD44  Deletions of the autosomes

Cross-references:
ICD-11: LD44.41
MeSH: D054877
OMIM: 194190

References:
Ho KS et al. Chromosomal microarray testing identifies a 4p terminal region associated with seizures in Wolf-Hirschhorn syndrome. J Med Genet 53:256-63 (2016) doi:10.1136/jmedgenet-2015-103626
Battaglia A et al. Wolf-Hirschhorn Syndrome GeneReviews (1993)
